Automatic matches of the figure's words to Homo sapiens gene names (unchecked): MOGS, SMPD2, ATF2, GDNF, XPNPEP1, PABPC4

Caption: Regulation of cryptococcal pathogenicity by the sphingolipid pathway. PI, phosphatidylinositol; Ipc1, inositol phosphoryl ceramide synthase; IPC, inositol phosphoryl ceramide; DAG, diacylglycerol; Pkc1, protein kinase C1; Lac1, laccase; Atf2, activating transcription factor 2; App1, antiphagocytic protein 1; Isc1, inositol phosphosphingolipid phospholipase C; IP, inositol phosphate; Pma1, plasma membrane ATPase 1; Gcs1, glucosylceramide synthase; UDP, uridine diphosphate; GlcCer, glucosylceramide. (A) Colonies of C. neoformans with wild-type (brown) and downregulated Ipc1 (white) grown on dopamine plates. (B) C. neoformans wild-type is about to be engulfed by a murine primary alveolar macrophages. White bar: 10 μm. (C) A J774.16 peritoneal macrophage containing several C. neoformans wild-type cells within its phagolysosome. White bar: 10 μm. (D) Mouse lung stained with mucicarmine shows several C. neoformans wild-type H99 cells in bronchioles. White bar: 5 μm.
Paper: Lipid signalling in pathogenic fungi. Arpita Singh, et al. Cell Microbiol. ;13(2):177-185. PMC5142819, F1
Pathway figure: Regulation of cryptococcal pathogenicity by the sphingolipid pathway
